MNXR205976: reaction in the MetaNetX namespace

Reaction: hexadecanoate + sn-glycero-3-phospho-(1'-rac-glycerol) + 2 H(+) = [3-[2,3-Dihydroxypropoxy(hydroxy)phosphoryl]oxy-2-hydroxypropyl] hexadecanoate + H2O
Mass and charge balanced.
Compounds:
- hexadecanoate (MNXM108; chebi:7896), C16H31O2, charge -1, SMILES CCCCCCCCCCCCCCCC(=O)[O-]
- sn-glycero-3-phospho-(1'-rac-glycerol) (MNXM1106891; chebi:84515), C6H14O8P, charge -1, SMILES O=P([O-])(OCC(O)CO)OC[C@H](O)CO
- H(+) (MNXM1; mnx:PROTON), H, charge 1, SMILES [H+]
- [3-[2,3-Dihydroxypropoxy(hydroxy)phosphoryl]oxy-2-hydroxypropyl] hexadecanoate (MNXM1505505; hmdb:HMDB0242118), C22H45O9P, charge 0, SMILES CCCCCCCCCCCCCCCC(=O)OCC(O)COP(=O)(O)OCC(O)CO
- H2O (WATER; mnx:WATER), H2O, charge 0, SMILES [H]O[H]

The same reaction in each source database:
- VMH LPLIPAL1G160: Water + 1-Acyl-sn-glycero-3-phosphoglycerol (n-C16:0) => h + Hexadecanoate (n-C16:0) + Glycerophosphoglycerol
